SynGO synapse annotation of Prkca
GO-CAM causal activity model. Organism: Mus musculus.
Rationale: Using a PKC alpha specific antibody and knockout control, it is demonstrated that PKC alpha is expressed at the presynaptic terminal of the calyx of held. 10/3/2017 Pim: -Literal: "In slices from wild-type mice, antibody labeling for PKCα and PKCβ overlapped with vGlut1 labeling, consistent with presynaptic localization of these kinases at the calyx of Held synapse." -PCKalpha has C2 domain and is able to interact with lipids membranes. In previous annotations of this expert it was established that only a small fraction of the total PKC pool is membrane attached; the rest resides in the cytoplasm. Therefore, the "cytosol" component of the term is inferred. Because domain information is not reflected in GO, I agreed to this term.. Experimental description: In slices from wild-type mice, antibody labeling for PKCα and PKCβ overlapped with vGlut1 labeling, consistent with presynaptic localization of these kinases at the calyx of Held synapse.

Annotated activities:
1. activity of Prkca [confocal microscopy, immunodetection assay: PMID 21658591]
   occurs in: presynaptic cytosol (part of calyx of Held) [PMID 21658591]

Gene products: Prkca